FOCAD (focadhesin)
Homo sapiens, PhosphoSitePlus regulatory sites

Protein type: Membrane protein, integral; Membrane protein, multi-pass
UniProt: Q5VW36

Modified sites with a known effect (2):
- K583 ubiquitylation: GKEVQWEkLIAKAAS | domain DUF3730 | function: protein degradation | PMID 36184622
- K587 ubiquitylation: QWEKLIAkAASIRDI | domain DUF3730 | function: protein degradation | PMID 36184622
